SFH5 (SGD:S000003681)
Organism: Saccharomyces cerevisiae S288C
Type: Gene Ontology causal activity model

Annotated activities:
- SFH5 acts in phospholipid transport [direct assay: PMID 10848624]
- SFH5 acts in regulation of establishment of cell polarity [genetic interaction: PMID 19477927]
- SFH5 acts in regulation of exocytosis [genetic interaction: PMID 19477927]
- SFH5 acts in phosphatidylinositol metabolic process [genetic interaction: PMID 16262726]
- SFH5 acts in Golgi to plasma membrane protein transport [genetic interaction: PMID 10848624]
- SFH5 has phosphatidylinositol transfer activity [direct assay: PMID 10848624]
Other statements:
- SFH5 (located in cell periphery) [direct assay: PMID 12869188]
- SFH5 (located in cortical endoplasmic reticulum) [direct assay: PMID 16262726]
- SFH5 (located in cytoplasm) [high throughput direct assay: PMID 22842922]
- SFH5 (located in cytosol) [direct assay: PMID 12869188]
- SFH5 (located in fungal-type vacuole membrane) [high throughput direct assay: PMID 26928762]
- SFH5 (located in nucleus) [high throughput direct assay: PMID 22842922]
- SFH5 (located in plasma membrane) [direct assay: PMID 19477927]